AMOT (Homo sapiens): relations recorded in Comparative Toxicogenomics Database
This database curates links between chemicals and genes. Its gene-to-gene pairs are inferred by rule, often only because both genes are linked to the same chemical, so the cited papers may not show a direct effect.

AMOT has its expression controlled by NOG [PMID 27188386]; TGFB1 [PMID 30165855].
AMOT is affected by 17beta-estradiol [PMID 30165855, 31614463]; Arsenic [PMID 25304211]; Arsenic Trioxide [PMID 26705709]; CGP 52608 [PMID 28238834]; FR900359 [PMID 37730182]; N(alpha)-methyl-L-tryptophan [PMID 31054353]; S-(1,2-dichlorovinyl)-L-cysteine [PMID 35811015]; aflatoxin B1 [PMID 27153756, 30157460, 32234424, 33354967]; ampicillin [PMID 21632981]; atrazine [PMID 22378314, 29505797]; benzo[a]pyrene [PMID 27901495, 30157460]; beryllium sulfate [PMID 35679967]; bis(2-ethylhexyl) phthalate [PMID 31163220]; bisphenol A [PMID 31601247]; cyclosporin A [PMID 19770486, 27989131]; dicrotophos [PMID 28302478]; dorsomorphin [PMID 27188386]; doxorubicin [PMID 29803840]; ethanol [PMID 28986285, 30319688]; malathion [PMID 37047231]; methylarsonous acid [PMID 18448484]; niclosamide [PMID 36318118]; permethrin [PMID 37047231]; phenylmercury acetate [PMID 26272509, 27188386]; potassium chromate [PMID 22714537].
AMOT is affected by quinolin-8-ol [PMID 21632981]; sodium arsenite [PMID 18448484, 29301061, 34032870, 37682722]; temozolomide [PMID 31758290]; testosterone enanthate [PMID 17440010]; thapsigargin [PMID 29453283]; trichostatin A [PMID 24935251]; tunicamycin [PMID 29453283]; valproic acid [PMID 23179753, 26272509, 27188386, 29154799].
AMOT is in a complex with RORA.